PR:P00546
Saccharomyces cerevisiae, iPTMnet

Note: the organism is that of the substrates

Substrates (phosphorylation sites) (1):
- BUB1 (protein kinase BUB1): T566 (PRO); PMID 21298086
